# Nrip1 (nuclear receptor interacting protein 1)

Organism: Mus musculus
Source: PhosphoSitePlus regulatory sites

Modified sites with a known effect (22):
- S102 phosphorylation: AAKRKRLsDSIVNLN | domain NRIP1_repr_1 | function: molecular association, regulation; methylation; intracellular localization | process: transcription, altered | protein binding: 14-3-3 beta (induced); PRMT1 (induced) | note: regulates fat accumulation | PMID 18628823
- K111 acetylation: SIVNLNVkKEALLAG | domain NRIP1_repr_1 | function: intracellular localization | process: transcription, inhibited | PMID 15879431
- K158 acetylation: QQIRQSLkEQGYALS | domain NRIP1_repr_1 | function: activity, induced; intracellular localization | process: transcription, inhibited | note: enhanced fat accumulation in differentiated adipocytes | PMID 15879431; 18655826
- T202 phosphorylation: KDQKSGPtLPDVTPN | domain NRIP1_repr_1 | function: activity, induced; molecular association, regulation; acetylation; intracellular localization | process: cell differentiation, induced; transcription, inhibited | protein binding: p300 (induced) | note: increases acetylation of RIP140 at K158 and K287 | PMID 16093479; 18655826
- T207 phosphorylation: GPTLPDVtPNLIRDS | domain NRIP1_repr_1 | function: activity, induced; molecular association, regulation; acetylation; intracellular localization | process: cell differentiation, induced; transcription, inhibited | protein binding: p300 (induced) | note: increases acetylation of RIP140 at K158 and K287 | PMID 16093479; 18655826
- R240 monomethylation: EPLSCAArLQAVASM | domain NRIP1_repr_1 | process: transcription, induced | PMID 19216533
- K287 acetylation: YSREHALkTQNAHQV | domain NRIP1_repr_1 | function: activity, induced; intracellular localization | process: transcription, inhibited | note: enhanced fat accumulation in differentiated adipocytes | PMID 15879431; 18655826
- K311 acetylation: RLQENGQkDVGSSQL | domain NRIP1_repr_1 | function: intracellular localization | process: transcription, inhibited | PMID 15879431
- Y364 phosphorylation: SSPKNTSyKNSLERN | function: protein degradation; ubiquitination | note: regulates inflamatory responses and contributes to endotoxin tolerance | PMID 22388040
- Y418 phosphorylation: TPTTIDEySDNNPSF | domain NRIP1_repr_2 | function: protein degradation; ubiquitination | note: regulates inflamatory responses and contributes to endotoxin tolerance | PMID 22388040
- Y436 phosphorylation: SSGDESSySNCVPID | domain NRIP1_repr_2 | function: protein degradation; ubiquitination | note: regulates inflamatory responses and contributes to endotoxin tolerance | PMID 22388040
- K447 acetylation: VPIDLSCkHRIEKPE | domain NRIP1_repr_2 | function: molecular association, regulation | protein binding: CTBP1 (disrupted) | note: loss of transcription repression | PMID 11509661
- K482 acetylation: KIPGVDIkEDQDTST | domain NRIP1_repr_2 | function: intracellular localization | process: transcription, inhibited | PMID 15879431
- K529 acetylation: DIHSDGTkFSPQNYT | domain NRIP1_repr_2 | function: intracellular localization | process: transcription, inhibited | PMID 15879431
- K591 methylation: ACSTPASkLTNTAPS | domain NRIP1_repr_2 | function: molecular association, regulation; methylation | process: transcription, inhibited | protein binding: HDAC3 (induced) | note: inhibits arginine methylation | PMID 19216533
- K607 acetylation: LMDLTKGkESQAEKP | domain NRIP1_repr_2 | function: intracellular localization | process: transcription, inhibited | PMID 15879431
- R650 monomethylation: SGPGEEQrPCKQLLS | domain NRIP1_repr_2 | process: transcription, induced | PMID 19216533
- K653 methylation: GEEQRPCkQLLSGNP | domain NRIP1_repr_2 | function: molecular association, regulation; methylation | process: transcription, inhibited | protein binding: HDAC3 (induced) | note: inhibits arginine methylation | PMID 19216533
- K778 methylation: LPLNHDAkSAPFLGV | domain NRIP1_repr_3 | function: molecular association, regulation; methylation | process: transcription, inhibited | protein binding: HDAC3 (induced) | note: inhibits arginine methylation | PMID 19216533
- K932 acetylation: RSWARESkSFNVLKQ | domain NRIP1_repr_4 | function: intracellular localization | process: transcription, inhibited | PMID 15879431
- R948 monomethylation: LLSENCVrDLSPHRS | domain NRIP1_repr_4 | process: transcription, induced | PMID 19216533
- S1003 phosphorylation: VTDHRTFsYPGMVKT | domain NRIP1_repr_4 | function: molecular association, regulation; methylation; intracellular localization | process: transcription, altered | protein binding: 14-3-3 beta (induced); PRMT1 (induced) | note: regulates fat accumulation | PMID 18628823

Protein type: Nuclear receptor co-regulator; Transcription, coactivator/corepressor
UniProt: Q8CBD1
